EGFR tyrosine kinase inhibitor 324674
Homo sapiens, Comparative Toxicogenomics Database, MeSH C561722

Interactions in context:
- EGFR tyrosine kinase inhibitor 324674 inhibits the reaction [EGF protein results in increased expression of PSMB1 protein] (PMID 24627483)
- EGFR tyrosine kinase inhibitor 324674 inhibits the reaction [EGF protein results in increased expression of PSMB2 protein] (PMID 24627483)
- EGFR tyrosine kinase inhibitor 324674 inhibits the reaction [EGF protein results in increased expression of PSMB3 protein] (PMID 24627483)
- EGFR tyrosine kinase inhibitor 324674 inhibits the reaction [EGF protein results in increased expression of PSMB4 protein] (PMID 24627483)
- EGFR tyrosine kinase inhibitor 324674 inhibits the reaction [EGF protein results in increased expression of PSMB5 protein] (PMID 24627483)
- EGFR tyrosine kinase inhibitor 324674 inhibits the reaction [EGF protein results in increased expression of PSMB6 protein] (PMID 24627483)
- EGFR tyrosine kinase inhibitor 324674 inhibits the reaction [EGF protein results in increased expression of PSMB7 protein] (PMID 24627483)
- EGFR tyrosine kinase inhibitor 324674 inhibits the reaction [EGF protein results in increased phosphorylation of STAT3 protein] (PMID 24627483)
